Type: synthetic organic, approved drug

Targets:
α1A-adrenoceptor [ADRA1A] (antagonist; pKi 7.8-8.1; human; PMID 10812954, 32608144, 31285236)
α1B-adrenoceptor [ADRA1B] (antagonist; pKi 7.6-8.6; human; PMID 7658428, 32608144)
α1D-adrenoceptor [ADRA1D] (antagonist; pKi 7.7-8.4; human; PMID 10812954, 32608144)

Ligand: alfuzosin